One subsystem of OptFlux repository model iLB1027, a genome-scale metabolic model of an organism that the file does not name: 1 reaction and 2 genes.
The model file names no subsystems; reactions are grouped by the subsystem or pathway that their identifiers have in BiGG, VMH, KEGG or MetaCyc, so a group may be only a fragment of its pathway.

1. Homoserine dehydrogenase, EC 1.1.1.3
   H+ + L-Aspartate 4-semialdehyde + NADH <=> L-Homoserine + NAD+  (chloroplast)
   Genes: G_311803 or G_306602

Genes: G_311803, G_306602

Subsystem: Amino acid metabolism: Homoserine biosynthesis